Organism: Homo sapiens
Modification: dephosphorylation

Substrates and sites (the sources may list a subunit or partner of the modifying enzyme):
1. CTNNA1: Tyr148 [SIGNOR; PMID 16767162]
2. EGFR: Tyr1016 [SIGNOR; PMID 12582165, 14560030]
3. ERBB2: Tyr1023 [SIGNOR; PMID 32024694]
4. FLT1: Tyr1213 [HPRD; PMID 9600074]
5. FRS2: Tyr436 [HPRD; PMID 9632781]
6. GAB1: Tyr589 [DEPOD, HPRD, SIGNOR; PMID 11323411, 11453982, 12582165, 14701753, 10068651, 11134009]; Tyr627 [DEPOD, HPRD, SIGNOR; PMID 11323411, 11453982, 12582165, 14701753, 10068651, 11134009, 11940581]; Tyr657 [HPRD; PMID 10068651, 11134009, 11323411]; Tyr659 [DEPOD, HPRD, SIGNOR; PMID 11323411, 11453982, 12582165, 14701753, 10068651, 11134009]; Tyr689 [HPRD; PMID 10068651, 11134009, 11323411]
7. GAB2: Tyr614 [SIGNOR; PMID 15170389]
8. GRB2: Tyr209 [SIGNOR; PMID 23420874]
9. GRIN2B: Tyr1474 [SIGNOR; PMID 32140036]
10. HRAS: Tyr32 [SIGNOR; PMID 26617336]
11. IRS1: Tyr896 [SIGNOR; PMID 10660596, 7515062]; Tyr1179 [SIGNOR; PMID 10660596, 7515062]
12. JAK2: Tyr570 [SIGNOR; PMID 30108215]; Tyr1007 [DEPOD, SIGNOR; PMID 14522994]
13. KDR: Tyr951 [DEPOD; PMID 19706677]; Tyr996 [DEPOD; PMID 19706677]; Tyr1059 [DEPOD; PMID 19706677]
14. KRAS: Tyr32 [SIGNOR; PMID 26617336]
15. MAP3K5: Tyr718 [SIGNOR; PMID 19287004]
16. MPZL1: Tyr200 [HPRD; PMID 15588985, 9792637]; Tyr241 [DEPOD, HPRD; PMID 10681522, 9792637, 11751924, 15588985]; Tyr263 [DEPOD, HPRD; PMID 10681522, 9792637, 11751924, 15588985]
17. NRAS: Tyr32 [SIGNOR; PMID 26617336]
18. PDGFRB: Tyr740 [DEPOD, SIGNOR; PMID 7545675]; Tyr751 [DEPOD, SIGNOR; PMID 7545675]; Tyr771 [DEPOD, SIGNOR; PMID 7545675]
19. PTK2: Tyr577 [SIGNOR; PMID 16920701]
20. PTK2B: Tyr864 [HPRD; PMID 10880513]; Tyr906 [HPRD, SIGNOR; PMID 10880513]
21. SELE: Tyr603 [DEPOD; PMID 11602579]
22. SRC: Tyr419 [SIGNOR; PMID 18482983]
23. STAT1: Tyr701 [DEPOD, HPRD, SIGNOR; PMID 12270932, 18832710]; Ser727 [DEPOD, SIGNOR; PMID 12270932, 18832710]
24. STAT3: Tyr705 [SIGNOR; PMID 16611743]
25. STAT5A: Tyr694 [DEPOD; PMID 10617656]
26. STAT5B: Tyr699 [DEPOD; PMID 10617656]

Enzyme: PTPN11
Protein name: Tyrosine-protein phosphatase non-receptor type 11